enabled by NIS1 Scer
Organism: Saccharomyces cerevisiae S288C
Type: Gene Ontology causal activity model

Activities:
1. SUMO binding, enabled by NIS1 [PMID 17728242]

Gene products: NIS1